A KEGG ortholog group

## Functional classification
- KEGG Orthology (KO) > Brite Hierarchies > Protein families: signaling and cellular processes > Bacterial motility proteins
- Bacterial motility proteins > Pilus system > Fimbrial proteins

This ortholog is fimbrial protein.
KEGG ortholog K07351
Symbol: fimI

## Genes in model organisms
- Escherichia coli K-12 MG1655: fimI

## Cross-references
- COG: COG3539
